MNXR199372: reaction in the MetaNetX namespace

Reaction: 5-oxo-L-lysine = 5-(aminomethyl)-3,4-dihydro-2H-pyrrole-2-carboxylate + H(+) + H2O
Mass and charge balanced.
Compounds:
- 5-oxo-L-lysine (MNXM1559521; metacycM:CPD-24751), C6H13N2O3, charge 1, SMILES [NH3+]CC(=O)CC[C@H]([NH3+])C(=O)[O-]
- 5-(aminomethyl)-3,4-dihydro-2H-pyrrole-2-carboxylate (MNXM1559526; metacycM:CPD-24777), C6H10N2O2, charge 0, SMILES [NH3+]CC1=NC(C(=O)[O-])CC1
- H(+) (MNXM1; mnx:PROTON), H, charge 1, SMILES [H+]
- H2O (WATER; mnx:WATER), H2O, charge 0, SMILES [H]O[H]

The same reaction in each source database:
- MetaCyc RXN-22542: 5-oxo-L-lysine => 5-(aminomethyl)-3,4-dihydro-2H-pyrrole-2-carboxylate + H2O + H+
